Enzyme: PLK2 (polo like kinase 2)
Species: Homo sapiens
Database: iPTMnet

Substrates (phosphorylation sites) (9):
- SNCA (synuclein alpha): S129 (neXtProt); S129 (SIGNOR); S129 (UniProt); PMID 19004816, 19889641, 10617630
- SNCB (synuclein beta): S118 (neXtProt); S118 (SIGNOR); PMID 19889641
- NPM1 (nucleophosmin 1): S4 (neXtProt); S4 (SIGNOR); S4 (UniProt); PMID 20352051, 15190079
- PLK1 (polo like kinase 1): S137 (neXtProt); PMID 19706541
- SIPA1L1 (signal induced proliferation associated 1 like 1): S1349 (neXtProt); PMID 21382555
- FBXW7 (F-box and WD repeat domain containing 7): S176 (SIGNOR); PMID 22399798
- CPAP (centrosome assembly and centriole elongation protein): S589 (neXtProt); S595 (neXtProt); S589 (SIGNOR); S595 (SIGNOR); S589 (UniProt); S595 (UniProt); PMID 20531387
- HSP90AB1 (heat shock protein 90 alpha family class B member 1): S718 (UniProt); PMID 22828320
- PLK2 (polo like kinase 2): S301 (neXtProt); S302 (neXtProt); S324 (neXtProt); S389 (neXtProt); S500 (neXtProt); S591 (neXtProt); T298 (neXtProt); T416 (neXtProt); T593 (neXtProt); PMID 22100274
